Reaction: 7alpha,12alpha-Dihydroxycholest-4-en-3-one <-> 7alpha,12alpha-Dihydroxy-5alpha-cholestan-3-one (SABIO-RK)